Target: MGAT4B
Organism: Homo sapiens
Identifier: Q9UQ53
Protein name: Alpha-1,3-mannosyl-glycoprotein 4-beta-N-acetylglucosaminyltransferase B

Regulation collected from pathway and interaction resources:
- Binding partners, no direction known: LRSAM1 [HPRD, SPIKE; PMID 16169070, 16713569]

Intercellular roles and location: intracellular, transmembrane